Relations of Homo sapiens N(6)-(1,2-dicarboxylatoethyl)-AMP(4-) in Recon X, through Pathway Commons
Pathway Commons derived these pairs by rule from the database's reactions. Any PMIDs belong to those reactions, and may not test the pair.

N(6)-(1,2-dicarboxylatoethyl)-AMP(4-) is produced from IMP(2-) [PMID 1592113, 15786719]; L-aspartate(1-) [PMID 1592113, 15786719].
N(6)-(1,2-dicarboxylatoethyl)-AMP(4-) is used to produce adenosine 5'-monophosphate [PMID 1302001, 2004782]; fumarate(2-) [PMID 1302001, 2004782, 8366112, 10958654].